Pathway figure: Metabolic cross-talk within the bone marrow milieu: focus on multiple myeloma
Paper: Metabolic cross-talk within the bone marrow milieu: focus on multiple myeloma. Inge Oudaert, et al. Exp Hematol Oncol. 2022;11:49. PMC9438316, F2
Candidate Homo sapiens genes, from OCR of the figure and alias matching: STOML2, LDHA, GAPDH, LDHB, PHGDH, G6PD, PDK1, MALAT1, NEK2

Caption: Overview of the altered glucose and lactate metabolism identified in myeloma. Glucose and lactate metabolism have been targeted in MM at several stages during the metabolic process; uptake, enzymatic conversion and export. Glucose transport in myeloma was blocked by targeting GLUT transporters (8-aminoadenosine, phloretin, STF-31, compound 20, ritonavir and siRNA/shRNA) or limiting the amount of glucose present for uptake (deprivation). Apart from the uptake, several glycolytic enzymes have also been targeted to reduce glycolytic function by inhibitors (3-bromopyruvate, 2-DG, 5MPN, PFK158 and JX06, dichloroacetate) and/or shRNAs. Moreover, serine metabolism can be inhibited by affecting PHGDH through shRNA, CBR5884 and NCT503. Serine deprivation also reduced MM viability. Lactate import through MCT1 was blocked by several metabolic inhibitors: AR-C155858, α-cyano-4-hydroxy-cinnamic acid and syrosingopine, while lactate production and export has been targeted through shRNA and syrosingopine. ACSS2 targeting by shRNA inhibited acetyl-CoA production. Used inhibitors, genetic approaches (siRNA/shRNA) and deprivations to affect these metabolic pathways are shown in red. Purple arrows indicate increase or decrease in a hypoxic environment. Enzymes are shown in grey. Successful combination approaches, resulting in lower viability or higher apoptotic cell death are shown in orange: *bortezomib, **melphalan, ***carfilzomib, $doxorubicin, $$dexamethasone, $$$daunorubicin, °metformin, °°venetoclax, °°°MG-123. HK: hexokinase, PGI: phosphoglucose isomerase, PFK: phosphofructokinase, GAPDH: glyceraldehyde-3-phosphate dehydrogenase, PGK: phosphoglycerate kinase, PGM: phosphoglyceromutase, PK: pyruvate kinase, LDH: lactate dehydrogenase, PDK: pyruvate dehydrogenase kinase, MCT: monocarboxylate transporter, GLUT: glucose transporter, shRNA: short hairpin ribonucleic acid, siRNA: small interfering ribonucleic acid, PPP: pentose phosphate pathway, G6PD: glucose-6-phosphate dehydrogenase, FBPase: fructose-1,6-biphosphatase, PRL-3: phosphatase of regenerating liver 3, STOML2: stomatin-like protein 2, 5MPN: 5-(n-(8-methoxy-4-quinolyl)amino)pentyl nitrate, STF-31: 4-[[[[4-(1,1-dimethylethyl)phenyl]sulfonyl]amino]methyl]-N-3-pyridinyl-benzamide, PGC1β: peroxisome proliferator-activated receptor-gamma (PPAR-gamma) coactivator-1 beta, PDIA3P: protein disulfide isomerase family A member 3 pseudogene 1, 2-DG: 2-deoxyglucose, MALAT1: metastasis associated lung adenocarcinoma transcript 1, NEK2: NIMA-related kinase 2, ACSS2: acyl CoA synthetase short. Created with BioRender.com
